Organism: Natranaerobius thermophilus (strain ATCC BAA-1301 / DSM 18059 / JW/NM-WN-LF)

Sub-pathway: glycine from L-serine
Step 1 of 1: Serine hydroxymethyltransferase, gene glyA (Nther_2858), UniProt B2A3H6, EC 2.1.2.1
  (6R)-5,10-methylene-5,6,7,8-tetrahydrofolate + glycine + H2O = (6S)-5,6,7,8-tetrahydrofolate + L-serine [RHEA:15481]
  Cofactors: pyridoxal 5'-phosphate
  Location: Cytoplasm
  Function: Catalyzes the reversible interconversion of serine and glycine with tetrahydrofolate (THF) serving as the one-carbon carrier. This reaction serves as the major source of one-carbon groups required for the biosynthesis of purines, thymidylate, methionine, and other important biomolecules. Also exhibits THF-independent aldolase activity toward beta-hydroxyamino acids, producing glycine and aldehydes, via a retro-aldol mechanism.
  Evidence for the pathway: by sequence model

Pathway: glycine biosynthesis (amino-acid biosynthesis) in Natranaerobius thermophilus (strain ATCC BAA-1301 / DSM 18059 / JW/NM-WN-LF).
